# CHEKANOVA_RRP4-EST-MUTATION_DN

Organism: Arabidopsis thaliana
Source: PlantGSEA

Arabidopsis genomic regions down-regulated expression upon rrp4est mutation (TableS2 PubmedID:18160042)

The exosome complex plays a central and essential role in RNA metabolism. However, comprehensive studies of exosome substrates and functional analyses of its subunits are lacking. Here, we demonstrate that as opposed to yeast and metazoans the plant exosome core possesses an unanticipated functional plasticity and present a genome-wide atlas of Arabidopsis exosome targets. Additionally, our study provides evidence for widespread polyadenylation- and exosome-mediated RNA quality control in plants, reveals unexpected aspects of sTable structural RNA metabolism, and uncovers numerous novel exosome substrates. These include a select subset of mRNAs, miRNA processing intermediates, and hundreds of noncoding RNAs, the vast majority of which have not been previously described and belong to a layer of the transcriptome that can only be visualized upon inhibition of exosome activity. These first genome-wide maps of exosome substrates will aid in illuminating new fundamental components and regulatory mechanisms of eukaryotic transcriptomes

Genes (82):
AGP14 AGP22 AGP3 AGP30 AIR1 AMT1;3 AT1G05240 AT1G05250 AT1G06090 AT1G06120 AT1G30870 AT1G34510 AT1G64590 AT1G66800 AT1G67865 AT1G67870 AT1G77330 AT2G01010 AT2G12646 AT2G20515 AT2G23840 AT2G25980 AT2G34510 AT2G35120 AT2G43610
AT2G47200 AT3G01190 AT3G22570 AT3G28550 AT3G41768 AT3G54580 AT4G11320 AT4G12510 AT4G12520 AT4G12545 AT4G22212 AT4G22490 AT4G26010 AT4G30170 AT5G14330 AT5G16250 AT5G17820 AT5G22791 AT5G23710 AT5G38940 AT5G46890 AT5G46900 AT5G48490 AT5G57625 AT5G62340
BGLU21 CASP1 COBL5 CRK38 CYP705A5 DGR1 DR4 EMB1923 ENODL17 EXPA18 HRGP1 HTA8 LINC1 MLP328 MLP34 MOP10 MSRB9 NLM1 PDF1 PGL5 PHT1;1 PHT1;2 PIP2;4 PIP2B PRP3
RHS13 RLP32 SDR4 TIP2;3 TIP4;1 TRM5 XTH32

Authors: Liming Lai and Xijin Ge
Collection: Literature
